Text mining of the figure suggests these Homo sapiens genes: BMP4, LPL, ABCG1, GPS2
Text mining of the figure suggests these Mus musculus genes: Bmp4, Lpl, Abcg1, Gps2

Caption: Model highlighting the identified dual role of GPS2 during human adipocyte differentiation. In the early stage of adipogenesis, loss of GPS2 triggers the commitment of fibroblast-like progenitors toward the adipogenic lineage by the responses to the adipogenic cocktail and the expression of inflammatory and metabolic genes. In the late stage of adipogenesis, the loss of GPS2 results in adipocyte hypertrophy with increased triglyceride (TG) accumulation. Consistent with this phenotype, the loss of GPS2 increases transcription and activity of lipoprotein lipase (LPL) that acts on circulating lipoproteins to promote intracellular TG accumulation. Additionally, the loss of GPS2 increases ABCG1 expression that contributes to the depletion of intracellular sphingomyelin (SM) via increased efflux from adipocytes, further contributing to adipocyte hypertrophy.
Paper: Loss of G protein pathway suppressor 2 in human adipocytes triggers lipid remodeling by upregulating ATP binding cassette subfamily G member 1. Serena Barilla, et al. Mol Metab. 2020 Dec;42:101066. PMC7509237, F6
Pathway figure: Model highlighting the identified dual role of GPS2 during human adipocyte differentiation
